Reaction class: C5a-C5a:C1c+*-*+S2a:C1b+O5a-C1b+O5a
KEGG reaction class RC02725 (atom-type changes at the reaction centre, the different atoms and the matched atoms)

[Substrate-product pairs]
- Palmitoyl-CoA / 3-Dehydrosphinganine
- Chenodeoxycholoyl-CoA / 3alpha,7alpha-Dihydroxy-5beta-24-oxocholestanoyl-CoA
- Choloyl-CoA / 3alpha,7alpha,12alpha-Trihydroxy-5beta-24-oxocholestanoyl-CoA
- 2,6-Dimethyl-5-methylene-3-oxo-heptanoyl-CoA / 3-Isopropylbut-3-enoyl-CoA
- 8-Amino-7-oxononanoate / Pimeloyl-[acyl-carrier protein]
- Pimeloyl-CoA / 8-Amino-7-oxononanoate

[Reactions]
- Palmitoyl-CoA + L-Serine <=> 3-Dehydrosphinganine + CoA + CO2 (R01281)
- Propanoyl-CoA + Chenodeoxycholoyl-CoA <=> CoA + 3alpha,7alpha-Dihydroxy-5beta-24-oxocholestanoyl-CoA (R04811)
- Propanoyl-CoA + Choloyl-CoA <=> CoA + 3alpha,7alpha,12alpha-Trihydroxy-5beta-24-oxocholestanoyl-CoA (R03719)
- 2,6-Dimethyl-5-methylene-3-oxo-heptanoyl-CoA + CoA <=> 3-Isopropylbut-3-enoyl-CoA + Propanoyl-CoA (R06414)
- Pimeloyl-[acyl-carrier protein] + L-Alanine <=> 8-Amino-7-oxononanoate + Acyl-carrier protein + CO2 (R10124)
- Pimeloyl-CoA + L-Alanine <=> 8-Amino-7-oxononanoate + CoA + CO2 (R03210)

[Pathways]
- Mycolic acid biosynthesis (rn00074)
- Primary bile acid biosynthesis (rn00120)
- Sphingolipid metabolism (rn00600)
- Biotin metabolism (rn00780)
- Pinene, camphor and geraniol degradation (rn00907)
- Metabolic pathways (rn01100)
- Biosynthesis of secondary metabolites (rn01110)
- Biosynthesis of cofactors (rn01240)

[Orthologs]
- 8-amino-7-oxononanoate synthase [EC:2.3.1.47] (K00652)
- serine palmitoyltransferase [EC:2.3.1.50] (K00654)
- sterol carrier protein 2 [EC:2.3.1.176] (K08764)
- polyketide synthase 13 (K12437)
